SBML model, repository matthiaskoenig/sbmlutils: doublebvp.ode

XPP model
This model was converted from XPP ode format to SBML using sbmlutils-0.1.5a6.
# doublebvp.ode # used for Bose and Rubin, IJBC, Vol. 25, June 30, 2015
# integrate 4 trajectories simultaneously
# (v,g) is the suppressed cell on its last cycle before it becomes active v'=P*(I-v-g*(v-E)) g'=P*(-beta*g)
# (vhat,ghat) is the active cell on its last cycle of being active; ghat \equiv 0 vhat'=P*(I-vhat)
# (vtilde,gtilde) is the formerly suppressed cell on the cycle after its first reset vtilde'=Q*(I-vtilde-gtilde*(vtilde-E)) gtilde'=Q*(-beta*gtilde)
# (vstar,gstar) is the formerly active cell on the cycle after it is first inhibited vstar'=Q*(I-vstar-gstar*(vstar-E)) gstar'=Q*(-beta*gstar)
# two trivial equations are added, so that number of eqns = number of BCs P'=0 Q'=0
# BCs b v-1 b v'-1 b g-g0 b vhat b vtilde b vtilde'-1 b g'-gtilde b vhat'-vstar b vstar'-1
init P=0.65,Q=1.02,v=1,g=1.1,vstar=.96,gstar=1.24 par beta=0.2,I=2,E=-0.1,g0=1.1 @ total=1,dt=.01 done
This file has been produced by sbmlutils.
Copyright © 2017 Matthias Koenig
Redistribution and use of any part of this model, with or without modification, are permitted provided that the following conditions are met:
Redistributions of this SBML file must retain the above copyright notice, this list of conditions and the following disclaimer.
Redistributions in a different form must reproduce the above copyright notice, this list of conditions and the following disclaimer in the documentation and/or other materials provided with the distribution.


Rules and equations
- d(v)/dt = p * (i - v - g * (v - e))
- d(g)/dt = p * (-beta) * g
- d(vhat)/dt = p * (i - vhat)
- d(vtilde)/dt = q * (i - vtilde - gtilde * (vtilde - e))
- d(gtilde)/dt = q * (-beta) * gtilde
- d(vstar)/dt = q * (i - vstar - gstar * (vstar - e))
- d(gstar)/dt = q * (-beta) * gstar
- d(p)/dt = 0
- d(q)/dt = 0
- t = time

Functions
- max(x, y) = {x if x > y; otherwise y}
- min(x, y) = {x if x < y; otherwise y}
- heav(x) = {0 if x < 0; 0.5 if x = 0; 1 if x > 0; otherwise 0}
- mod(x, y) = {x - y * ceiling(x / y) if x < 0 xor y < 0; otherwise x - y * floor(x / y)}

Parameters
p (p = 0.65) = 0.65; q (q = 1.02) = 1.02; v (v = 1) = 1; g (g = 1.1) = 1.1; vstar (vstar = .96) = 0.96; gstar (gstar = 1.24) = 1.24; beta (beta = 0.2) = 0.2; i (i = 2) = 2; e (e = -0.1) = -0.1; g0 (g0 = 1.1) = 1.1; vhat = 0; vtilde = 0
gtilde = 0